Arylamine N-acetyltransferase 2 (gene NAT2, UniProt A4Z7H3, HMDBP09140, locus 8p22)

Organism: Homo sapiens
Type: enzyme
General function: Involved in acetyltransferase activity
Domains: Acetyltransf_2 (PF00797)

Reactions
Acetyl-CoA+an arylamine = Coenzyme A+an N-acetylarylamine (experimental data)
Paraxanthine = 5-Acetylamino-6-formylamino-3-methyluracil (experimental data; R07940)
reaction R08036 (experimental data)
reaction R08248 (experimental data)
reaction R08250 (experimental data)

Associated metabolites
Aniline; 3-Aminosalicylic acid

Gene Ontology
Function: catalytic activity; transferase activity; transferase activity, transferring acyl groups; transferase activity, transferring acyl groups other than amino-acyl groups; acyltransferase activity; acetyltransferase activity
Process: metabolic process